References for The H2:Heterodisulfide Oxidoreductase (HHO) Family (TC 3.D.7)
============================================================

Bertran, E., W.D. Leavitt, A. Pellerin, G.M. Zane, J.D. Wall, I. Halevy, B.A. Wing, and D.T. Johnston. (2018). Deconstructing the Dissimilatory Sulfate Reduction Pathway: Isotope Fractionation of a Mutant Unable of Growth on Sulfate. Front Microbiol 9: 3110.
Brodersen, J., S. Baümer, H.J. Abken, G. Gottschalk, and U. Deppenmeier. (1999). Inhibition of membrane-bound electron transport of the methanogenic archaeon Methanosarcina mazei Gö1 by diphenyleneiodonium. Eur. J. Biochem. 259: 218-224.
Deppenmeier, U., M. Blaut, A. Mahlmann, and G. Gottschalk. (1990). Reduced coenzyme F 420H2-dependent heterosulfide oxidoreductase: a proton-translocating redox system in methanogenic bacteria. Proc. Natl. Acad. Sci USA 87: 9449-9453.
Deppenmeier, U., V. Müller, and G. Gottschalk. (1996). Pathways of energy conservation in methanogenic archaea. Arch. Microbiol. 165: 149-163.
Guiral, M., P. Tron, C. Aubert, A. Gloter, C. Iobbi-Nivol, and M.T. Giudici-Orticoni. (2005). A membrane-bound multienzyme, hydrogen-oxidizing, and sulfur-reducing complex from the hyperthermophilic bacterium Aquifex aeolicus. J. Biol. Chem. 280: 42004-42015.
Ide, T., S. Baümer, and U. Deppenmeier. (1999). Energy conservation by the H2:heterosulfide oxidoreductase from Methanosarcina mazei Gö1: identification of two proton-translocating segments. J. Bacteriol. 181: 4076-4080.
Imachi, H., M.K. Nobu, N. Nakahara, Y. Morono, M. Ogawara, Y. Takaki, Y. Takano, K. Uematsu, T. Ikuta, M. Ito, Y. Matsui, M. Miyazaki, K. Murata, Y. Saito, S. Sakai, C. Song, E. Tasumi, Y. Yamanaka, T. Yamaguchi, Y. Kamagata, H. Tamaki, and K. Takai. (2020). Isolation of an archaeon at the prokaryote-eukaryote interface. Nature 577: 519-525.
Mand, T.D. and W.W. Metcalf. (2019). Energy Conservation and Hydrogenase Function in Methanogenic Archaea, in Particular the Genus. Microbiol. Mol. Biol. Rev. 83:.
Pires, R.H., A.I. Lourenço, F. Morais, M. Teixeira, A.V. Xavier, L.M. Saraiva, and I.A. Pereira. (2003). A novel membrane-bound respiratory complex from Desulfovibrio desulfuricans ATCC 27774. Biochim. Biophys. Acta. 1605: 67-82.
Ruppert, C., S. Wimmers, T. Lemker, and V. Müller. (1998). The A1A0-ATPase from Methanosarcina mazei: cloning of the 5’ end of the aha operon encoding the membrane domain and expression of the proteolipid in a membrane-bound form in Escherichia coli. J. Bacteriol. 180: 3448-3452.
Simon, J., R.J. van Spanning, and D.J. Richardson. (2008). The organisation of proton motive and non-proton motive redox loops in prokaryotic respiratory systems. Biochim. Biophys. Acta. 1777: 1480-1490.
Stojanowic, A., G.J. Mander, E.C. Duin, and R. Hedderich. (2003). Physiological role of the F420-non-reducing hydrogenase (Mvh) from Methanothermobacter marburgensis. Arch. Microbiol. 180: 194-203.
Welte C. and Deppenmeier U. (2014). Bioenergetics and anaerobic respiratory chains of aceticlastic methanogens. Biochim Biophys Acta. 1837(7):1130-47.
Zane, G.M., H.C. Yen, and J.D. Wall. (2010). Effect of the deletion of qmoABC and the promoter-distal gene encoding a hypothetical protein on sulfate reduction in Desulfovibrio vulgaris Hildenborough. Appl. Environ. Microbiol. 76: 5500-5509.
Zbell, A.L. and R.J. Maier. (2009). Role of the Hya hydrogenase in recycling of anaerobically produced H2 in Salmonella enterica serovar Typhimurium. Appl. Environ. Microbiol. 75: 1456-1459.